Kinase or kinase group: MAPKAPK2 (MAPK activated protein kinase 2)
Organism: Homo sapiens
Source: Phospho.ELM

Substrates and sites (13):
- MAPKAPK2 (MAPK activated protein kinase 2): T338 STKVPQTPLHTSRVLKEDKER; PMID 8846784
- HSF1 (heat shock transcription factor 1): S121 LLENIKRKVTSVSTLKSEDIK; PMID 16278218
- TSC2 (TSC complex subunit 2): S1254 HRDTALYKSLSVPAASTAKPP; PMID 12582162
- HSPB1 (heat shock protein family B (small) member 1): S15 RVPFSLLRGPSWDPFRDWYPH; S78 VAAPAYSRALSRQLSSGVSEI; S82 AYSRALSRQLSSGVSEIRHTA; PMID 1332886, 10383393
- CREB1 (cAMP responsive element binding protein 1): S133 KRREILSRRPSYRKILNDLSS; PMID 8887554
- LSP1 (lymphocyte specific protein 1): S204 PTTKLIDRTESLNRSIEKSNS; S252 GRTPKLARQASIELPSMAVAS; PMID 8995217
- CDC25B (cell division cycle 25B): S323 SKCQRLFRSPSMPCSVIRPIL; PMID 15629715
- BAG2 (BAG cochaperone 2): S20 ANEGRFCRSSSMADRSSRLLE; PMID 15271996
- ALOX5 (arachidonate 5-lipoxygenase): S272 MVECSLERQLSLEQEVQQGNI; PMID 10779545
- VIM (vimentin): S39 SYVTTSTRTYSLGSALRPSTS; S51 GSALRPSTSRSLYASSPGGVY; S56 PSTSRSLYASSPGGVYATRSS; S83 SVPGVRLLQDSVDFSLADAIN; PMID 12761892
- SRF (serum response factor): S85 LYSGSEGDSESGEEEELGAER; PMID 10318869
- EEF2K (eukaryotic elongation factor 2 kinase): S377 GSRPPLLRPLSENSGDENMSD; PMID 12171600
- TH (tyrosine hydroxylase): S19 PQAKGFRRAVSELDAKQAEAI; S40 MVRGQGAPGPSLTGSPWPGTA; PMID 7901013
